Organism: Homo sapiens

Regulation collected from pathway and interaction resources:
1. Binding partners, no direction known: CNOT11 [HINT, IntAct; PMID 23232451, 33961781, 36586408, 37460791]; CNOT6 [HINT, IntAct; PMID 17452450, 33961781]; CNOT6L [HINT, IntAct; PMID 17452450, 33961781]; CNOT8 [HINT, SPIKE; PMID 17353931, 33961781]

Intercellular roles and location: intracellular

Target: CNOT10
Identifier: Q9H9A5
Protein name: CCR4-NOT transcription complex subunit 10